Relations of Homo sapiens STK17A in HumanCyc, through Pathway Commons
These relations were computed from reaction records, so a cited paper may support only one of the underlying steps.

STK17A catalyses a step that follows the step catalysed by OGA [PMID 11788610].